An enzyme class
Reactions measured:
- ATP + 2-Dehydro-D-gluconate <-> ADP + 6-Phospho-2-dehydro-D-gluconate
- ATP + 2-Keto-D-gulonate <-> ADP + 6-Phospho-2-keto-D-gulonate
- ATP + 2-Keto-3-deoxy-D-gulonate <-> ADP + 6-Phospho-2-keto-3-deoxy-D-gulonate
- ATP + 2-Dehydro-3-deoxy-D-gluconate <-> ADP + 6-Phospho-2-dehydro-3-deoxy-D-gluconate

EC 2.7.1.13, dehydrogluconokinase (SABIO-RK enzyme)
Other names: ATP:2-dehydro-D-gluconate 6-phosphotransferase; ketogluconokinase; 2-ketogluconate kinase; ketogluconokinase (phosphorylating); 2-ketogluconokinase
Class: Transferases > Transferring phosphorous-containing groups > Phosphotransferases with an alcohol group as acceptor